Relations of Homo sapiens LINC00184 in Comparative Toxicogenomics Database, through Pathway Commons

LINC00184 is affected by methylisothiazolinone [PMID 31629900].